Martinez-Guimera2017 - Generic redox signalling model with negative feedback regulation (Model 2) (BioModels MODEL1710260001)

Martinez-Guimera2017 - Generic redox signalling model with negative feedback regulation (Model 2)

This model is described in the article:

Martinez Guimera A, Welsh CM, Proctor CJ, McArdle A, Shanley DP.
Mech. Ageing Dev. 2017 Nov; :

Abstract:

The ability of reactive oxygen species (ROS) to cause molecular damage has meant that chronic oxidative stress has been mostly studied from the point of view of being a source of toxicity to the cell. However, the known duality of ROS molecules as both damaging agents and cellular redox signals implies another perspective in the study of sustained oxidative stress. This is a perspective of studying oxidative stress as a constitutive signal within the cell. In this work, we adopt a theoretical perspective as an exploratory and explanatory approach to examine how chronic oxidative stress can interfere with signal processing by redox signalling pathways in the cell. We report that constitutive signals can give rise to a 'molecular habituation' effect that can prime for a gradual loss of biological function. This is because a constitutive signal in the environment has the potential to reduce the responsiveness of a signalling pathway through the prolonged activation of negative regulators. Additionally, we demonstrate how this phenomenon is likely to occur in different signalling pathways exposed to persistent signals and furthermore at different levels of biological organisation.

This model is hosted on BioModels Database and identified by: MODEL1710260001.

To cite BioModels Database, please use: Chelliah V et al. BioModels: ten-year anniversary. Nucl. Acids Res. 2015, 43(Database issue):D542-8.

To the extent possible under law, all copyright and related or neighbouring rights to this encoded model have been dedicated to the public domain worldwide. Please refer to CC0 Public Domain Dedication for more information.
Publication: 'Molecular habituation' as a potential mechanism of gradual homeostatic loss with age. | Martinez Guimera A, Welsh CM, Proctor CJ, McArdle A, Shanley DP | Mechanisms of ageing and development , 1/ 2018 , Volume 169 , pages: 53-62 , PubMed ID: 29146308 | Institute for Cell and Molecular Biosciences (ICaMB), Ageing Research Laboratories, Campus for Ageing and Vitality, Newcastle University, Newcastle Upon Tyne, NE4 5PL,United Kingdom; MRC/Arthritis Research UK Centre for Musculoskeletal Ageing (CIMA), United Kingdom. | The ability of reactive oxygen species (ROS) to cause molecular damage has meant that chronic oxidative stress has been mostly studied from the point of view of being a source of toxicity to the cell. However, the known duality of ROS molecules as both damaging agents and cellular redox signals implies another perspective in the study of sustained oxidative stress. This is a perspective of studying oxidative stress as a constitutive signal within the cell. In this work, we adopt a theoretical perspective as an exploratory and explanatory approach to examine how chronic oxidative stress can interfere with signal processing by redox signalling pathways in the cell. We report that constitutive signals can give rise to a 'molecular habituation' effect that can prime for a gradual loss of biological function. This is because a constitutive signal in the environment has the potential to reduce the responsiveness of a signalling pathway through the prolonged activation of negative regulators. Additionally, we demonstrate how this phenomenon is likely to occur in different signalling pathways exposed to persistent signals and furthermore at different levels of biological organisation.

Format: SBML (L2V4)

Annotations: is (1 statement); BioModels Database MODEL1710260001; hasProperty (1 statement); Mathematical Modelling Ontology Ordinary differential equation model